Reaction: NADH (MNXM10) + hexadecanoyl-CoA (MNXM1106160) + H(+) (MNXM1) + O2 (MNXM735438) = (9Z)-hexadecenoyl-CoA (MNXM1364251) + NAD(+) (MNXM8) + 2 H2O (WATER)
Mass and charge balanced.
Compounds:
- NADH (MNXM10; chebi:57945), C21H27N7O14P2, charge -2, SMILES NC(=O)C1=CN([C@@H]2O[C@H](COP(=O)([O-])OP(=O)([O-])OC[C@H]3O[C@@H](N4C=NC5=C4N=CN=C5N)[C@H](O)[C@@H]3O)[C@@H](O)[C@H]2O)C=CC1
- hexadecanoyl-CoA (MNXM1106160; chebi:57379), C37H62N7O17P3S, charge -4, SMILES CCCCCCCCCCCCCCCC(=O)SCCNC(=O)CCNC(=O)[C@H](O)C(C)(C)COP(=O)([O-])OP(=O)([O-])OC[C@H]1O[C@@H](N2C=NC3=C2N=CN=C3N)[C@H](O)[C@@H]1OP(=O)([O-])[O-]
- H(+) (MNXM1; mnx:PROTON), H, charge 1, SMILES [H+]
- O2 (MNXM735438; chebi:15379), O2, charge 0, SMILES O=O
- (9Z)-hexadecenoyl-CoA (MNXM1364251; chebi:61540), C37H60N7O17P3S, charge -4, SMILES CCCCCC/C=C\CCCCCCCC(=O)SCCNC(=O)CCNC(=O)[C@H](O)C(C)(C)COP(=O)([O-])OP(=O)([O-])OC[C@H]1O[C@@H](N2C=NC3=C2N=CN=C3N)[C@H](O)[C@@H]1OP(=O)([O-])[O-]
- NAD(+) (MNXM8; chebi:57540), C21H26N7O14P2, charge -1, SMILES NC(=O)C1=CC=C[N+]([C@@H]2O[C@H](COP(=O)([O-])OP(=O)([O-])OC[C@H]3O[C@@H](N4C=NC5=C4N=CN=C5N)[C@H](O)[C@@H]3O)[C@@H](O)[C@H]2O)=C1
- H2O (WATER; mnx:WATER), H2O, charge 0, SMILES [H]O[H]

The same reaction in each source database:
- BiGG: 2 H2O H2O + Hexadecenoyl-CoA (n-C16:1CoA) + Nicotinamide adenine dinucleotide = H+ + Nicotinamide adenine dinucleotide - reduced + O2 O2 + Palmitoyl-CoA (n-C16:0CoA)
- VMH: O2 + h + Nicotinamide adenine dinucleotide - reduced + Palmitoyl-CoA (n-C16:0CoA) => 2 Water + Nicotinamide adenine dinucleotide + Hexadecenoyl-CoA (n-C16:1CoA)

Names: Palmitoyl-CoA desaturase (n-C16:0CoA -> n-C16:1CoA)

Source identifiers: BiGG DESAT16_2, VMH DESAT16_2
MetaNetX MNXR97239
